A drug

[Properties]
* Formula: C28H22F3N7O. C4H6O6
* Exact mass: 679.2002
* Mol weight: 679.60

[Efficacy]
* Antineoplastic, Tyrosine kinase inhibitor

[Targets]
* BCR-ABL [HSA_VAR:25v1]
* PDGFR
* KIT (CD117)

[Pathways of the targets]
* ErbB signaling pathway (hsa04012)
* Ras signaling pathway (hsa04014)
* Pathways in cancer (hsa05200)

[Metabolism]
* Enzyme: CYP3A4; CYP2C8
* Transporter: ABCB1

[Class]
* Antineoplastic
* DG01918  Tyrosine kinase inhibitor
* DG03161  BCR-ABL inhibitor
* Metabolizing enzyme substrate
* DG02918  CYP2C8 substrate
* DG01633  CYP3A/CYP3A4 substrate
* DG02913  CYP3A4 substrate
* Transporter substrate
* DG01665  ABCB1 substrate

The drug described above: Nilotinib D-tartrate (USAN)
KEGG drug D13008
Also called: Nilotinib tartrate; Danziten (TN)

[Classification]
* Anatomical Therapeutic Chemical (ATC) classification > L ANTINEOPLASTIC AND IMMUNOMODULATING AGENTS > L01 ANTINEOPLASTIC AGENTS > L01E PROTEIN KINASE INHIBITORS > L01EA BCR-ABL tyrosine kinase inhibitors > L01EA03 Nilotinib
* USP drug classification > Antineoplastics > Molecular Target Inhibitors > Multitargeted Kinase Inhibitors, BCR-ABL > Nilotinib
* Drug groups > Antineoplastic > DG01918  Tyrosine kinase inhibitor > DG03161  BCR-ABL inhibitor > DG00716  Nilotinib
* Drug groups > Metabolizing enzyme substrate > DG02918  CYP2C8 substrate > DG00716  Nilotinib
* Drug groups > Metabolizing enzyme substrate > DG01633  CYP3A/CYP3A4 substrate > DG02913  CYP3A4 substrate > DG00716  Nilotinib
* Drug groups > Transporter substrate > DG01665  ABCB1 substrate > DG00716  Nilotinib
* Target-based classification of drugs > Protein kinases > Receptor tyrosine kinases (RTK) > PDGFR family > PDGFR
* Target-based classification of drugs > Protein kinases > Receptor tyrosine kinases (RTK) > PDGFR family > KIT (CD117)
* Target-based classification of drugs > Protein kinases > Non-receptor tyrosine kinases > ABL family > BCR-ABL [HSA_VAR:25v1]
* Drug metabolizing enzymes and transporters [br08309.html] > Drug metabolizing enzymes
* Drug metabolizing enzymes and transporters [br08309.html] > Drug transporters

[Comment]
* ATC code: L01EA03
* Chemical structure group: DG00716
* Product (DG00716): D08953<US> D06413<JP/US> D12444<JP/US> D13008<US>

[Cross-references]
* CAS: 2691107-84-1
* PubChem: 504099524
